Methylglyoxal degradation in Pseudomonas aeruginosa (strain ATCC 15692 / DSM 22644 / CIP 104116 / JCM 14847 / LMG 12228 / 1C / PRS 101 / PAO1)

Class: Secondary metabolite metabolism

Sub-pathway: (R)-lactate from methylglyoxal
Step 1 of 2: Lactoylglutathione lyase, gene gloA (PA5111), UniProt Q9HU72, EC 4.4.1.5
  (R)-S-lactoylglutathione = methylglyoxal + glutathione [RHEA:19069]
  Cofactors: Ni(2+), Zn(2+)
  Function: Catalyzes the conversion of hemimercaptal, formed from methylglyoxal and glutathione, to S-lactoylglutathione.
Step 2 of 2: Hydroxyacylglutathione hydrolase, gene gloB (PA1813), UniProt Q9I2T1, EC 3.1.2.6
  an S-(2-hydroxyacyl)glutathione + H2O = a 2-hydroxy carboxylate + glutathione + H(+) [RHEA:21864]
  Cofactors: Zn(2+)
  Function: Thiolesterase that catalyzes the hydrolysis of S-D-lactoyl-glutathione to form glutathione and D-lactic acid.
  Evidence for the pathway: by sequence model
